Reaction: H2O + Cytidine <-> NH3 + Uridine (SABIO-RK)

Homo sapiens: cytidine deaminase (EC 3.5.4.5), CDA (P32320). Source: Modulation of human cytidine deaminase by specific aminoacids involved in the intersubunit interactions (PMID 17640070).
  H2O + Cytidine => Uridine + NH3; rate law Michaelis-Menten; recombinant; pH 7.5, 37 °C; concentration(Cytidine) 1.8e-05 to 8.5e-05 M, Vmax 0.001138 katal g^-1, Vmax/Km(Cytidine) 28.33 katal M^-1 g^-1, Km(Cytidine) 3.9e-05 M
  Cytidine + H2O => NH3 + Uridine; Vmax/Km(Cytidine) 5 katal M^-1 g^-1, Km(Cytidine) 0.00027 M, concentration(Cytidine) 1.8e-05 to 8.5e-05 M, Vmax 0.001388 katal g^-1
  Cytidine + H2O => Uridine + NH3; Km(Cytidine) 0.000118 M, concentration(Cytidine) 1.8e-05 to 8.5e-05 M, Vmax 0.002308 katal g^-1, Vmax/Km(Cytidine) 20 katal M^-1 g^-1
  Cytidine + H2O => Uridine + NH3; Vmax 3.333e-05 katal g^-1, concentration(Cytidine) 1.8e-05 to 8.5e-05 M, Vmax/Km(Cytidine) 1 katal M^-1 g^-1, Km(Cytidine) 3.1e-05 M